Compound: 3,5-Dihydroxybiphenyl
KEGG compound C19750
Also called: 3,5-Biphenyldiol; 5-Phenylresorcinol

[Properties]
* Formula: C12H10O2
* Exact mass: 186.0681
* Mol weight: 186.21

[Reactions]
* 3 Malonyl-CoA + Benzoyl-CoA <=> 4 CoA + 3,5-Dihydroxybiphenyl + 4 CO2 (R09621, EC 2.3.1.177)

[Cross-references]
* PubChem: 135626217
